Causal activity model. Organism: Mus musculus.

1. activity of Dnaaf11 [PMID 27353389]
   occurs in: cytosol (part of node) [PMID 27353389]
   is causally upstream of or within step 2 (epithelial cilium movement involved in determination of left/right asymmetry) [PMID 27353389]
2. epithelial cilium movement involved in determination of left/right asymmetry
   occurs in: node [PMID 27353389]
3. activity of Dnaaf11 [PMID 27353389]
   occurs in: apical cytoplasm (part of tracheal epithelial cell (part of trachea)) [PMID 27353389]
   is causally upstream of or within step 4 (outer dynein arm assembly) [PMID 27353389]
4. outer dynein arm assembly
   occurs in: tracheal epithelial cell (part of trachea) [PMID 27353389]
   is causally upstream of step 5 (epithelial cilium movement involved in extracellular fluid movement) [PMID 27353389]
5. epithelial cilium movement involved in extracellular fluid movement
   occurs in: tracheal epithelial cell (part of trachea) [PMID 27353389]
6. activity of Dnaaf11 [PMID 27353389]
   is causally upstream of or within step 7 (cerebrospinal fluid circulation) [PMID 27353389]
7. cerebrospinal fluid circulation
   occurs in: brain [PMID 27353389]
8. activity of Dnaaf11 [PMID 27353389]
   is causally upstream of or within step 9 (flagellated sperm motility) [PMID 27353389]
9. flagellated sperm motility
   occurs in: sperm [PMID 27353389]
10. activity of Dnaaf11 [PMID 27353389]
   is causally upstream of or within step 11 (protein localization to cilium) [PMID 27353389]
11. protein localization to cilium
   input: Dnah5 [PMID 27353389]; Dnah9 [PMID 27353389]; Dync1i2 [PMID 27353389]
   occurs in: tracheal epithelial cell [PMID 27353389]; trachea [PMID 27353389]
Other statements:
- Dnaaf11 (active in cytosol (part of spermatid)) [PMID 27353389]
- Dnaaf11 (active in cytosol (part of spermatocyte)) [PMID 27353389]
- Dnah5 (part of outer dynein arm (part of tracheal epithelial cell (part of trachea))) [PMID 27353389]
- Dnah9 (part of outer dynein arm (part of tracheal epithelial cell (part of trachea))) [PMID 27353389]
- Dync1i2 (part of outer dynein arm (part of tracheal epithelial cell (part of trachea))) [PMID 27353389]

Gene products: Dnaaf11, Dnah5, Dnah9, Dync1i2

Model: Transport of the outer dynein arm complex to cilia requires a cytoplasmic protein Lrrc6 - PMID:27353389 - KRC